# Bamboo leaf (Non-JPS)
KEGG drug D10768
Also called: Phyllostachydis folium

Properties:
- Source: Phyllostachys nigra var. henonis, Phyllostachys bambusoides, Bambusa textilis, Bambusa emeiensis
- Component: Friedelin, Lupenone, Taraxerol, epi-Friedelanol, Glutinol, Glutinone

Efficacy:
- Antitussive, Antipyretic, Diuretic

Classification:
- Risk category of Japanese OTC drugs > Third-class OTC drugs > Crude drugs > Lophatherum gracile (grass bamboo)
- Traditional Chinese Medicine in Japan > Crude drugs > Drugs for clearing heat > Drugs for clearing heat
- Traditional Chinese Medicine in Japan > Crude drugs > Drugs for replenishing Ying > Drugs for replenishing Ying
- Crude drugs > Monocot plants > Poaceae (grass family)
- Drugs listed in the Japanese Pharmacopoeia > Crude drugs (non-JPS)

Comment:
- Granineae (grass family) Phyllostachys nigra, Phyllostachys bambusoides, Bambusa textilis, Bambusa emeiensis leaf

Cross-references:
- PubChem: 310920486
